Paraquat
Drosophila melanogaster, Comparative Toxicogenomics Database, MeSH D010269

Paraquat results in increased expression of mRNA:
- aay, Adgf-D, agt, Agxt, Ahcy, Alas, alphaCOP, Amy-d, aralar1, AspRS, AttA, bgcn, bigmax, bor, c11.1, cactin, CBARP, CCT3, cdi, chrb, Cht4, Cth, Cyp28a5, Cyp309a1, Cyp4ac3, Cyp4e3, Cyp4p1, Cyp6a13, Cyp6a22, Cyp6a23, Cyp6d4, Cyp6d5, Cyp9b1, Dbp45A, Decay, Dgp-1, Myc, eIF2Balpha, eIF2beta, ena, Exn, Fdx1, FeCH, Fer1HCH, Fer2LCH, Fst, Fur1, fzy, Galphaq, Gart, GatA, Gdi, glob1, GluProRS, Gs1, GstD1, GstD2, GstD4, GstD5, GstD8, hgo, Hmu, Hn, Hrs, Hsp22, Hsp23, Hsp26, Hsp27, Hsp60A, Hsp68, Idgf1, imd, InR, Irp-1B, KAT2B, kel, Krn, Ldh, Lk6, LysS, mal, Mal-A1, mbf1, Mdr50, MED17, Men, Mer, Mlh1, Mocs1, msb1l, MtnA, MtnB, Mvl, Nep2, Nmdmc, NTPase, Nxt1, Ocho, O-fut2, Paics, Pepck1, Pfas, Pfrx, Pi3K92E, Polr1B, POSH, Prosalpha2, Prosalpha3, Prosalpha5, Prosalpha6, Prosbeta2, Prosbeta3, Prosbeta5, Prosbeta6, Prx2, Prx6c, Ptr, pug, px, Rab18, Rac2, ref(2)P, Reg-2, Rev1, Rh6, rho, Rhp, Rm62, Roc1a, RPA1, Rpn1, Rpn10, Rpn11, Rpn12, Rpn2, Rpn3, Rpn8, Rpn9, Rpt1, Rpt2, Rpt5, Rpt6, pre-mod(mdg4)-Y, scyl, sds22, sgg, Sh, SkpD, smp-30, SNF4Agamma (PMID 15458575)
- Sodh1, Sox14, Spn27A, spz, sra, SREBP, Srp54, Ssrp, su(r), TER94, Thor, Tie, Tnpo, toe, Toll-7, TP53, trbl, TrpRS, Trxr1, Tsp29Fb, Tsp42Ed, Tsp42El, Txl, Uba1, up, Uro, Urod, wdn, Xpc, XRCC1, yip2, Ype, Zw10 (PMID 15458575)
- Ama, AOX1, atk, Cyp12c1, Cyp4g1, Cyp6d2, Dgat2, Diedel, Gadd45, Gnmt, GstE7, GstE8, He, hll, Hml, lectin-24Db, MtnD, nAChRbeta3, Nepl4, NimB5, NimC4, NtR, Pcp, pirk, Ppn, Rel, Roc1b, sinah, snoRNA:Psi28S-2179, Sr-CI, TotM, Tsp42Er, tweek, Ubc84D, Ugt35C1, Ugt37A3, Ugt37B1, Vago, ver, vri (PMID 31481676)
- AnxB11, AsnRS, Cyp9b2, Fs(2)Ket, GstD9, GstE1, GstE3, JhI-26, La, Nmda1, Ptp61F, ValRS (PMID 11095759)
- TotA, TotX, TotZ (PMID 11409894)
- Mrp4, puc (PMID 25474322)
- GLaz (PMID 18458334)

Paraquat results in decreased expression of mRNA:
- Ac13E, Acer, Acp1, Acp26Aa, Acp53Ea, Acp62F, Acp63F, Acp76A, Act88F, Adgf-A, Adk3, Ag5r2, Alp4, alpha-Est10, alpha-Est2, amx, Ance, AP-1sigma, AP-2mu, AQP, Atpalpha, ATPsynB, ATPsynbeta, Hex-A, Baldspot, betaggt-I, betaTry, bnb, botv, Btk, CaBP1, Cad96Ca, Calr, Chd3, Cka, CrebA, crn, CycB, Cyp12b2, Cyp18a1, Cyp305a1, Cyp312a1, Cyp313a1, Cyp4aa1, Cyp4ac2, Cyp4d20, Cyp4d21, Cyp4e1, Cyp6a18, Cyp6w1, Damm, daw, Acbp2, Eaat1, Elal, EndoA, epsilonTry, Est-6, etaTry, Fkbp14, fln, Flo2, gammaTry, Glt, GNBP3, Hem, Hml, homer, Ih, ine, Inx2, JIL-1, Jon25Bi, Jon99Ci, Jon99Ciii, ko, Lcp65Ag2, Lectin-galC1, Lsp1beta, Lsp2, lt, LysX, Mal-A3, Manf, Map205, mbc, Mgat1, Mipp1, Mlc1, mle, msopa, MsrA, Mst57Dc, Myo61F, nahoda, ND-75, Nep2, Nhe1, nrm, nrv2, NtR, odd, ogre, Or2a, Or92a, Orct, Ork1, OS9, peb, PGRP-SC1b, plx, Ptx1, Pu, apolpp, rhea, SerT, SP, SPARC, spen, Spn28F, Spn38F, Stat92E, Strn-Mlck, Tapdelta, thetaTry, Tm2, to, TpnC47D, Try29F, Tsf1, tsl, Tsp29Fa, Uggt, up, vkg, wbl, wrapper, yellow-c, yip7 (PMID 15458575)
- a10, AttA, AttB, AttC, AttD, att-ORFB, CCAP, Ccp84Ab, CecA1, Def, DptB, Drs, edin, Ercc1, fit, GstE4, Lcp65Ac, Obp28a, Obp69a, Obp83a, Obp83b, Pbp45, PGRP-SC2, phu, snoRNA:Psi28S-291, SPH93, tut, UQCR-11L (PMID 31481676)
- Acp36DE, AkhR, Cyp6g1, Cyt-b5-r, Odc1, teq (PMID 11095759)

Paraquat results in increased expression of protein:
- GstD1, GstD3, GstE6, GstE7 (PMID 17907271)
- Lon (PMID 27916526)

Paraquat results in decreased expression of protein:
- alpha-Spec, elav (PMID 30502405)
- GstE9 (PMID 17907271)

Paraquat results in increased activity of protein:
- Cat, ple (PMID 17344383)
- Lon (PMID 27916526)

Paraquat results in decreased activity of protein:
- ACO1 (PMID 12972424)
- cs (PMID 30502405)

Paraquat results in increased phosphorylation of protein:
- bsk (PMID 31481676)
- MAPK8 (PMID 19720829)

Paraquat affects the expression of mRNA:
- egr (PMID 25823231)

Paraquat affects the expression of protein:
- egr (PMID 25823231)

Paraquat affects the metabolism of protein:
- ACO1 (PMID 12972424)

Paraquat results in increased cleavage of protein:
- Decay (PMID 24887138)

Paraquat affects the localization of protein:
- foxo (PMID 19720829)

Paraquat results in decreased expression of protein alternative form:
- Lon (PMID 27916526)

Paraquat affects the activity of protein:
- ple (PMID 16019603)

Interactions in context:
- [ADAR gene mutant form results in increased expression of DHD mRNA] which results in decreased susceptibility to Paraquat (PMID 15530657)
- ADAR protein affects the susceptibility to Paraquat (PMID 15530657)
- [Eicosapentaenoic Acid co-treated with Docosahexaenoic Acids] inhibits the reaction [Paraquat results in decreased expression of ALPHA-SPEC protein] (PMID 30502405)
- Paraquat inhibits the reaction [[Eicosapentaenoic Acid co-treated with Docosahexaenoic Acids] results in increased expression of ALPHA-SPEC protein] (PMID 30502405)
- CTR1C mutant form inhibits the reaction [APP protein results in increased susceptibility to Paraquat] (PMID 23827522)
- ATG1 gene mutant form inhibits the reaction [Sirolimus results in decreased susceptibility to Paraquat] (PMID 16497721)
- DREDD protein affects the reaction [Paraquat results in decreased expression of ATTC mRNA] (PMID 31481676)
- BSK protein mutant form affects the reaction [Paraquat results in increased expression of PUC mRNA] (PMID 25474322)
- HSPA1L protein inhibits the reaction [Paraquat results in increased cleavage of CASP3 protein] (PMID 24887138)
- CAT protein results in decreased susceptibility to Paraquat (PMID 12521602)
- [epigallocatechin gallate co-treated with gallocatechol co-treated with epicatechin gallate co-treated with Catechin co-treated with CAT protein] results in decreased susceptibility to Paraquat (PMID 17440995)
- CATSUP gene mutant form results in decreased susceptibility to Paraquat (PMID 17344383)
- [Eicosapentaenoic Acid co-treated with Docosahexaenoic Acids] inhibits the reaction [Paraquat results in decreased activity of CS protein] (PMID 30502405)
- DJ-1ALPHA protein results in decreased susceptibility to Paraquat (PMID 17651920)
- DJ-1BETA gene mutant form results in increased susceptibility to Paraquat (PMID 16894167, 17651920)
- DJ-1BETA protein results in decreased susceptibility to Paraquat (PMID 16139213)
- DOA gene mutant form results in decreased susceptibility to Paraquat (PMID 19135146)
- DOP1R2 results in increased susceptibility to Paraquat (PMID 25158689)
- DREDD protein affects the reaction [Paraquat results in decreased expression of DPTB mRNA] (PMID 31481676)
- PIRK protein affects the reaction [Paraquat results in decreased expression of DPTB mRNA] (PMID 31481676)
- DREDD protein affects the susceptibility to Paraquat (PMID 31481676)
- EAAT1 gene mutant form results in increased susceptibility to Paraquat (PMID 15062101)
- EAG gene mutant form results in increased susceptibility to Paraquat (PMID 10934243)
- EGM gene mutant form results in decreased susceptibility to Paraquat (PMID 16434470)
- [Eicosapentaenoic Acid co-treated with Docosahexaenoic Acids] inhibits the reaction [Paraquat results in decreased expression of ELAV protein] (PMID 30502405)
- Paraquat inhibits the reaction [[Eicosapentaenoic Acid co-treated with Docosahexaenoic Acids] results in increased expression of ELAV protein] (PMID 30502405)
- ENA results in increased susceptibility to Paraquat (PMID 22496853)
- FOG results in increased susceptibility to Paraquat (PMID 22496853)
- FOXO protein affects the reaction [INR protein affects the susceptibility to Paraquat] (PMID 21443682)
- FOXO protein affects the reaction [PI3K92E protein affects the susceptibility to Paraquat] (PMID 21443682)
- FOXO protein affects the reaction [RPR protein affects the susceptibility to Paraquat] (PMID 21443682)
- GADD45 protein affects the susceptibility to Paraquat (PMID 31481676)
- Paraquat promotes the reaction [GALT gene mutant form results in increased susceptibility to Galactose] (PMID 22773758)
- GLAZ protein results in decreased susceptibility to Paraquat (PMID 16581513, 18458334)
- GTPX1 protein results in decreased susceptibility to Paraquat (PMID 12715897)
- HANG protein results in decreased susceptibility to Paraquat (PMID 16094367)
- HBN results in decreased susceptibility to Paraquat (PMID 22496853)
- HEP protein promotes the reaction [Paraquat results in increased expression of PUC mRNA] (PMID 25474322)
- HK gene mutant form results in increased susceptibility to Paraquat (PMID 10934243)
- HSP22 protein results in decreased susceptibility to Paraquat (PMID 14734639)
- HSP22 protein results in increased susceptibility to Paraquat (PMID 15491684)
- MRP4 protein affects the reaction [Paraquat results in increased expression of HSP68 mRNA] (PMID 25474322)
- IMD protein affects the susceptibility to Paraquat (PMID 31481676)
- INR protein affects the susceptibility to Paraquat (PMID 21443682)
- PRX2 protein inhibits the reaction [Paraquat results in increased phosphorylation of MAPK8 protein] (PMID 19720829)
- MEKK1 protein results in decreased susceptibility to Paraquat (PMID 16611243)
- MRP4 protein affects the reaction [Paraquat results in increased expression of PRX2 mRNA] (PMID 25474322)
- MRP4 protein affects the reaction [Paraquat results in increased expression of PUC mRNA] (PMID 25474322)
- MRP4 protein affects the susceptibility to Paraquat (PMID 25474322)
- MRP4 protein results in decreased susceptibility to Paraquat (PMID 25474322)
- PUC protein affects the reaction [MRP4 protein affects the susceptibility to Paraquat] (PMID 25474322)
- MTH gene mutant form results in decreased susceptibility to Paraquat (PMID 16682822, 25746179)
- NACHRALPHA6 results in decreased susceptibility to Paraquat (PMID 22496853)
- Catechin affects the reaction [PARK protein affects the susceptibility to Paraquat] (PMID 23046578)
- epigallocatechin gallate affects the reaction [PARK protein affects the susceptibility to Paraquat] (PMID 23046578)
- PARK gene mutant form results in increased susceptibility to Paraquat (PMID 15073152)
- PARK mutant form results in increased susceptibility to Paraquat (PMID 28284907)
- PARK mutant form results in increased susceptibility to [Paraquat co-treated with ferrous sulfate] (PMID 28284907)
- PARK protein affects the susceptibility to Paraquat (PMID 23046578)
- Propyl Gallate affects the reaction [PARK protein affects the susceptibility to Paraquat] (PMID 23046578)
- PI3K92E protein affects the susceptibility to Paraquat (PMID 21443682)
- PIRK protein affects the reaction [Paraquat results in increased expression of REL mRNA] (PMID 31481676)
- PIRK protein affects the susceptibility to Paraquat (PMID 31481676)
- Dopamine affects the reaction [Paraquat affects the activity of PLE protein] (PMID 16019603)
- PLE gene mutant form results in increased susceptibility to Paraquat (PMID 17344383)
- PRX2 protein affects the susceptibility to Paraquat (PMID 12556226)
- PRX2 protein results in decreased susceptibility to Paraquat (PMID 12556226)
- PRX3 protein affects the susceptibility to Paraquat (PMID 12556226)
- PRX3 protein results in decreased susceptibility to Paraquat (PMID 12556226)
- PSN protein results in decreased susceptibility to Paraquat (PMID 23667524)
- PTP61F protein affects the susceptibility to Paraquat (PMID 28359145)
- PU gene mutant form results in increased susceptibility to Paraquat (PMID 17344383)
- PUC protein affects the susceptibility to Paraquat (PMID 25474322)
- Paraquat results in increased cleavage of and affects the localization of REL protein (PMID 31481676)
- REL protein affects the susceptibility to Paraquat (PMID 31481676)
- RG results in decreased susceptibility to Paraquat (PMID 22496853)
- RPR protein affects the susceptibility to Paraquat (PMID 21443682)
- RYR results in increased susceptibility to Paraquat (PMID 25158689)
- SH gene mutant form results in increased susceptibility to Paraquat (PMID 10934243)
- [epigallocatechin gallate co-treated with gallocatechol co-treated with epicatechin gallate co-treated with Catechin co-treated with SOD1 protein] results in decreased susceptibility to Paraquat (PMID 17440995)
- SOD1 gene mutant form results in increased susceptibility to Paraquat (PMID 11550893)
- SOD2 gene mutant form results in increased susceptibility to Paraquat (PMID 14704205)
- SOD2 protein results in decreased susceptibility to Paraquat (PMID 12456885)
- SPS1 gene mutant form results in increased susceptibility to Paraquat (PMID 12527370)
- TBH protein results in decreased susceptibility to Paraquat (PMID 16094367)
- TH protein results in decreased susceptibility to Paraquat (PMID 25158689)
- TRA protein affects the susceptibility to Paraquat (PMID 27916526)
- TRPA1 results in increased susceptibility to Paraquat (PMID 25158689)

Effects on cell and tissue processes:
- [Eicosapentaenoic Acid co-treated with Docosahexaenoic Acids] inhibits the reaction [Paraquat results in increased amyloid fibril formation], in Head (PMID 30502405)
- Paraquat inhibits the reaction [[Eicosapentaenoic Acid co-treated with Docosahexaenoic Acids] results in decreased amyloid fibril formation], in Head (PMID 30502405)
- Paraquat results in increased amyloid fibril formation, in Head (PMID 30502405)
- Paraquat results in increased apoptotic process, in Dopaminergic Neurons (PMID 24887138)
- Paraquat results in increased apoptotic process, in Brain, Dopaminergic Neurons (PMID 25158689)
- Paraquat results in decreased cell population proliferation, in Dopaminergic Neurons (PMID 24887138)
- LON protein affects the reaction [Paraquat results in increased cellular response to oxidative stress] (PMID 27916526)
- Paraquat results in increased cellular response to oxidative stress (PMID 27916526)
- [TRA protein affects the susceptibility to Paraquat] affects the reaction [Paraquat results in increased cellular response to oxidative stress] (PMID 27916526)
- GALT gene mutant form affects the reaction [Paraquat promotes the reaction [Galactose results in increased cysteine biosynthetic process]] (PMID 22773758)
- Paraquat promotes the reaction [Galactose results in increased cysteine biosynthetic process] (PMID 22773758)
- GALT gene mutant form affects the reaction [Paraquat inhibits the reaction [Galactose results in increased glutathione biosynthetic process]] (PMID 22773758)
- Paraquat inhibits the reaction [Galactose results in increased glutathione biosynthetic process] (PMID 22773758)
- [Eicosapentaenoic Acid co-treated with Docosahexaenoic Acids] affects the reaction [Paraquat affects hydrogen peroxide biosynthetic process], in Head (PMID 30502405)
- Paraquat affects hydrogen peroxide biosynthetic process, in Head (PMID 30502405)
- [Eicosapentaenoic Acid co-treated with Docosahexaenoic Acids] inhibits the reaction [Paraquat results in increased lactate biosynthetic process], in Head (PMID 30502405)
- Paraquat results in increased lactate biosynthetic process, in Head (PMID 30502405)
- Minocycline inhibits the reaction [[PARK mutant form results in increased susceptibility to [Paraquat co-treated with ferrous sulfate]] which results in increased lipid catabolic process] (PMID 28284907)
- Minocycline inhibits the reaction [[PARK mutant form results in increased susceptibility to Paraquat] which results in increased lipid catabolic process] (PMID 28284907)
- [PARK mutant form results in increased susceptibility to [Paraquat co-treated with ferrous sulfate]] which results in increased lipid catabolic process (PMID 28284907)
- [PARK mutant form results in increased susceptibility to Paraquat] which results in increased lipid catabolic process (PMID 28284907)
- Minocycline inhibits the reaction [[PARK mutant form results in increased susceptibility to [Paraquat co-treated with ferrous sulfate]] which results in decreased locomotion involved in locomotory behavior], in Dopaminergic Neurons (PMID 28284907)
- Minocycline inhibits the reaction [[PARK mutant form results in increased susceptibility to Paraquat] which results in decreased locomotion involved in locomotory behavior], in Dopaminergic Neurons (PMID 28284907)
- [PARK mutant form results in increased susceptibility to [Paraquat co-treated with ferrous sulfate]] which results in decreased locomotion involved in locomotory behavior, in Dopaminergic Neurons (PMID 28284907)
- [PARK mutant form results in increased susceptibility to Paraquat] which results in decreased locomotion involved in locomotory behavior, in Dopaminergic Neurons (PMID 28284907)
- Paraquat results in decreased mitochondrial genome maintenance, in Head (PMID 28460087)
- apple polyphenol extract inhibits the reaction [Paraquat affects multicellular organismal locomotion] (PMID 23046578)
- [Catechin affects the reaction [PARK protein affects the susceptibility to Paraquat]] which affects multicellular organismal locomotion (PMID 23046578)
- [epigallocatechin gallate affects the reaction [PARK protein affects the susceptibility to Paraquat]] which affects multicellular organismal locomotion (PMID 23046578)
- Paraquat affects multicellular organismal locomotion (PMID 23046578)
- [PARK protein affects the susceptibility to Paraquat] which affects multicellular organismal locomotion (PMID 23046578)
- [Propyl Gallate affects the reaction [PARK protein affects the susceptibility to Paraquat]] which affects multicellular organismal locomotion (PMID 23046578)
- [Eicosapentaenoic Acid co-treated with Docosahexaenoic Acids] inhibits the reaction [Paraquat results in decreased NADH dehydrogenase (ubiquinone) activity], in Head, Mitochondria (PMID 30502405)
- Paraquat inhibits the reaction [[Eicosapentaenoic Acid co-treated with Docosahexaenoic Acids] results in increased NADH dehydrogenase (ubiquinone) activity], in Head, Mitochondria (PMID 30502405)
- Paraquat results in decreased NADH dehydrogenase (ubiquinone) activity, in Head, Mitochondria (PMID 30502405)
- Minocycline inhibits the reaction [[PARK mutant form results in increased susceptibility to [ferrous sulfate co-treated with Paraquat]] which results in increased neuron death], in Dopaminergic Neurons (PMID 28284907)
- Minocycline inhibits the reaction [[PARK mutant form results in increased susceptibility to Paraquat] which results in increased neuron death], in Dopaminergic Neurons (PMID 28284907)
- Paraquat results in increased neuron death, in Brain, Dopaminergic Neurons (PMID 31481676)
- [PARK mutant form results in increased susceptibility to [ferrous sulfate co-treated with Paraquat]] which results in increased neuron death, in Dopaminergic Neurons (PMID 28284907)
- [PARK mutant form results in increased susceptibility to Paraquat] which results in increased neuron death, in Dopaminergic Neurons (PMID 28284907)
- REL protein affects the reaction [Paraquat results in increased neuron death], in Brain, Dopaminergic Neurons (PMID 31481676)
- Paraquat results in decreased oxidative phosphorylation, in Head, Mitochondria (PMID 30502405)
- Paraquat results in increased protein import into nucleus, in Head, Cell Nucleus (PMID 31481676)
- [Paraquat results in increased protein import into nucleus] which results in increased import of REL protein, in Head, Cell Nucleus (PMID 31481676)
- Paraquat results in increased reactive oxygen species metabolic process, in Dopaminergic Neurons (PMID 24887138)
- [pyrazolanthrone results in decreased response to paraquat] which results in decreased susceptibility to Paraquat (PMID 31481676)
- Paraquat results in increased succinate dehydrogenase (ubiquinone) activity, in Head, Mitochondria (PMID 30502405)
- Paraquat results in decreased superoxide dismutase activity, in Dopaminergic Neurons (PMID 24887138)
